Tetraspanins: Novel Molecular Regulators of Gastric Cancer
Tetraspanins: Novel Molecular Regulators of Gastric Cancer. Yue Deng, et al. Front Oncol. 2021;11:702510. PMC8250138, F1

Tetraspanins that promote gastric cancer cell proliferation and invasion. CD151, TSPAN8, TSPAN4, and TSPAN1 interact with other biomolecules in TEMs to facilitate the growth and invasion of gastric cancer cells. Especially, CD151 forms a complex with integrin α3, and on the other hand, PVT1 could bind to miR-152 to inhibit the expression of miR-152 to promote gastric cancer cell growth. TSPAN8 regulates gastric cancer cell proliferation via mediating the effect of EGF and activating the ERK MAPK pathway.

Text mining of the figure suggests these Homo sapiens genes: CD151, PVT1, EGF, TSPAN8, EGFR, TSPAN4
Text mining of the figure suggests these Mus musculus genes: Cd151, Egf, Tspan8, Egfr, ras, Tspan4
